Relations of Homo sapiens DEPDC1B in Comparative Toxicogenomics Database, through Pathway Commons
Gene-to-gene relations here were derived automatically, often by joining two papers through a shared chemical. They need not mean that one gene acts on the other.

DEPDC1B has its expression controlled by ESR1 [PMID 18310284]; ESR2 [PMID 18310284].
DEPDC1B is affected by 17beta-estradiol [PMID 16474171]; 2,3,7,8-tetrachlorodibenzodioxine [PMID 21632981, 21802500, 33387578]; 5-aza-2'-deoxycytidine [PMID 23300844]; Arsenic [PMID 32525701]; Dasatinib [PMID 20579391]; FR900359 [PMID 37730182]; N(alpha)-methyl-L-tryptophan [PMID 31054353]; N-Nitrosopyrrolidine [PMID 32234424]; N-methyl-4-phenylpyridinium [PMID 24810058]; acrylamide [PMID 32763439]; aflatoxin B1 [PMID 20106945]; all-trans-retinoic acid [PMID 33167477]; antimycin A [PMID 33512557]; aristolochic acid A [PMID 33212167]; azathioprine [PMID 22623647]; azoxystrobin [PMID 33512557]; benzo[a]pyrene diol epoxide I [PMID 19150397, 20382639]; beta-naphthoflavone [PMID 32858204]; bis(2-chloroethyl) sulfide [PMID 25102026]; bisphenol A [PMID 16474171, 25181051, 29275510, 30903817, 32145629]; cadmium atom [PMID 24376830]; calcitriol [PMID 21592394]; cisplatin [PMID 23300844]; copper(II) sulfate [PMID 19549813]; coumestrol [PMID 18310284].
DEPDC1B is affected by cyclosporin A [PMID 20106945, 21632981, 25562108]; deguelin [PMID 33512557]; diallyl trisulfide [PMID 34995734]; dicrotophos [PMID 28302478]; ethanol [PMID 29432896]; ethyl methanesulfonate [PMID 23649840]; fenpyroximate [PMID 33512557]; formaldehyde [PMID 23649840]; genistein [PMID 16474171]; irinotecan [PMID 18927307]; lead(0) [PMID 28903495]; lucanthone [PMID 21148553]; methyl methanesulfonate [PMID 23649840]; methylparaben [PMID 31745603]; nickel atom [PMID 25583101]; palbociclib [PMID 22869556]; panobinostat [PMID 26272509]; perfluorononanoic acid [PMID 32588087]; perfluorooctanoic acid [PMID 36326898]; picoxystrobin [PMID 33512557]; polychlorobiphenyl [PMID 16474171]; progesterone [PMID 21540246]; propanal [PMID 26079696]; pyrimidifen [PMID 33512557]; quercetin [PMID 21632981, 35688186].
DEPDC1B is affected by ribonucleotide; rotenone [PMID 33512557]; sodium arsenite [PMID 17998272, 22714537, 29301061]; sunitinib [PMID 31533062]; testosterone [PMID 21592394]; thapsigargin [PMID 22378314]; thifluzamide [PMID 33512557]; tunicamycin [PMID 22378314]; valproic acid [PMID 27188386, 28001369].